Caption: Hypothesis for the assembly of CD63/β1-integrins/Timp1 complex along melanoma genesis. In the absence of Timp1, almost no association between CD63 and β1-integrins occurs in melan-a melanocytes, which might contribute to their anoikis sensitivity. The presence of these molecules in pre-malignant 4C melanocytes and 4C11- and 4C11+ melanoma cells result in the formation of CD63/β1-integrins/Timp1 complex and acquisition of anoikis-resistant phenotype. The absence of physical interaction between Timp1 and β1-integrins might result in a less efficient survival transduction pathway, differently of what is seen in melanoma cell lines, in which this complex seems to be more tightly assembled.
Paper: Timp1 interacts with beta-1 integrin and CD63 along melanoma genesis and confers anoikis resistance by activating PI3-K signaling pathway independently of Akt phosphorylation. Mariana Toricelli, et al. Mol Cancer. 2013;12:22-22. PMC3635912, F8
Pathway figure: Hypothesis for the assembly of CD63/B1-integrins/Timp1 complex along melanoma genesis
